Organism: not recorded

## Reactions catalysed
Malonamoyl-[acp] + 8 Malonyl-CoA <=> 18-Carbamoyl-3,5,7,9,11,13,15,17-octaoxooctadecanoyl-[acp] + 8 Carbon dioxide + 8 Coenzyme A

Enzyme or complex: Beta-ACP synthase (B6264_18490, UniProt A0A1V0VTD9)